TreR regulon
Vibrio cholerae O1 biovar eltor str. N16961, RegPrecise 3

Biological process: Trehalose utilization
Effector: Trehalose-6-phosphate
Regulator family: LacI
Regulator locus tag: VC0909
Regulog: TreR - Vibrionales
Regulator type: Transcription factor
Regulation mode: repressor
Size: 2 genes in 1 operons
Method: comparative genomics reconstruction; positions are relative to the first gene's start codon

Regulated operons:
- treB-treC. Site: TAATGGGATTGTTCCCATTT at -102 (score 6.6). Genes: treB (VC0910): PTS system, trehalose-specific IIB component (EC 2.7.1.69) / PTS system, trehalose-specific IIC component (EC 2.7.1.69); treC (VC0911): Trehalose-6-phosphate hydrolase (EC 3.2.1.93).
